A biochemical reaction

Equation
ATP + L-Tyrosine + L-Arginine <=> AMP + Diphosphate + Kyotorphin

Compounds
* ATP (C00002, C10H16N5O13P3)
* Diphosphate (C00013, H4P2O7)
* AMP (C00020, C10H14N5O7P)
* L-Arginine (C00062, C6H14N4O2)
* L-Tyrosine (C00082, C9H11NO3)
* Kyotorphin (C02993, C15H23N5O4)

Substrate-product pairs
* L-Arginine / Kyotorphin (RC00064)
* L-Tyrosine / Kyotorphin (RC00141)

Name of this reaction: L-tyrosine:L-arginine ligase (AMP-forming)
KEGG reaction R00735

Enzymes
* tyrosine---arginine ligase (EC 6.3.2.24)

Cross-references
* RHEA: 15348
